A compound

[Properties]
  Formula: C9H11ClN2O2
  Exact mass: 214.0509
  Mol weight: 214.65

[Classification]
  Pesticides > Pesticides > Herbicides > Phenylurea herbicides

The compound described above: Monolinuron
KEGG compound C18794

[Cross-references]
  CAS: 1746-81-2
  PubChem: 124489468
